Organism: Rattus norvegicus
Source: Phospho.ELM

Substrates and sites (8):
- Nol3 (nucleolar protein 3): T149 PEDSEAVQPRTPEEPELEAEA; PMID 12191471
- Pcyt1a (phosphate cytidylyltransferase 1A, choline): S362 SRCKAVTCDISEDEED; PMID 8144639
- Eif5 (eukaryotic translation initiation factor 5): S387 IKWLKEAEEESSGGEEEDEDE; S388 KWLKEAEEESSGGEEEDEDEN; PMID 11861906
- Eif2b5 (eukaryotic translation initiation factor 2B subunit epsilon): S712 IQWLREAEEESSDDD; S713 QWLREAEEESSDDD; PMID 11500362
- Slc18a2 (solute carrier family 18 member A2): S512 QSYPIGDDEESESD; S514 YPIGDDEESESD; PMID 9045708
- P62161: T80 LTMMARKMKDTDSEEEIREAF; S82 MMARKMKDTDSEEEIREAFRV; S102 VFDKDGNGYISAAELRHVMTN; PMID 15363395, 14736917
- Irs1 (insulin receptor substrate 1): S99 RDEHFAIAADSEAEQDSWYQA; T502 GATMGTSPALTGDEAAGAADL; PMID 8349691
- Acaca (acetyl-CoA carboxylase alpha): S29 FIIGSVSEDNSEDEISNLVKL; PMID 1956339

Kinase or kinase group: CK2 group
